# Troleandomycin (USAN/INN)
KEGG drug D01322
Also called: Triacetyloleandomycin (JAN); TAO; Tao (TN)

Properties:
Formula: C41H67NO15
Exact mass: 813.4511
Mol weight: 813.97

Efficacy:
Antibacterial, Protein biosynthesis inhibitor

Targets:
50S ribosomal subunit

Pathways of the targets:
Ribosome (ko03010)

Metabolism:
Enzyme: CYP3A4

Interactions:
CYP inhibition: CYP3A4

Class:
Antibacterial
DG01551  Macrolide antibiotic
DG01874  14-membered ring macrolide antibiotic
Metabolizing enzyme substrate
DG01633  CYP3A/CYP3A4 substrate
DG02913  CYP3A4 substrate
Metabolizing enzyme inhibitor
DG02852  CYP3A/CYP3A4 inhibitor
DG01522  CYP3A4 inhibitor

Classification:
Anatomical Therapeutic Chemical (ATC) classification > J ANTIINFECTIVES FOR SYSTEMIC USE > J01 ANTIBACTERIALS FOR SYSTEMIC USE > J01F MACROLIDES, LINCOSAMIDES AND STREPTOGRAMINS > J01FA Macrolides > J01FA08 Troleandomycin
Drug groups > Antibacterial > DG01551  Macrolide antibiotic > DG01874  14-membered ring macrolide antibiotic
Drug groups > Metabolizing enzyme substrate > DG01633  CYP3A/CYP3A4 substrate > DG02913  CYP3A4 substrate
Drug groups > Metabolizing enzyme inhibitor > DG02852  CYP3A/CYP3A4 inhibitor > DG01522  CYP3A4 inhibitor
Antimicrobials > Antibacterials > Protein biosynthesis inhibitor > Macrolide
Drug metabolizing enzymes and transporters [br08309.html] > Drug metabolizing enzymes

Comment:
Same as: C12753
ATC code: J01FA08

Cross-references:
CAS: 2751-09-9
PubChem: 7848385
ChEBI: 45735
LigandBox: D01322
J-GLOBAL: J7.904I
